Relations of Homo sapiens CCR5 in PhosphoSitePlus, through Pathway Commons

CCR5 has its phosphorylation controlled by GRK3 [PMID 10085131, 11782464, 12065593, 12403770, 18753410, 21148810 and 4 more].